EC 2.4.1.323: 7-deoxyloganetic acid glucosyltransferase

Reaction catalysed:
- 7-deoxyloganetate + UDP-alpha-D-glucose = 7-deoxyloganate + UDP + H(+)
Comments:
- Isolated from the plant Catharanthus roseus (Madagascar periwinkle).
- Involved in loganin and secologanin biosynthesis.
- Does not react with 7-deoxyloganetin. cf. EC 2.4.1.324.
Class: Transferases (EC 2.-.-.-) > Glycosyltransferases (EC 2.4.-.-) > Hexosyltransferases (EC 2.4.1.-)
Rhea reactions: 7-deoxyloganetate + UDP-alpha-D-glucose = 7-deoxyloganate + UDP + H(+) (RHEA:39895)
Pathways recorded on its proteins:
- Alkaloid biosynthesis (1)

Swiss-Prot proteins (2 in 1 organisms):
- Catharanthus roseus (Madagascar periwinkle) (Vinca rosea): 7DLGT (U5NH37), UGT709C2 (U3U992)
